# Phendimetrazine (INN)
KEGG drug D08347

Properties
  Formula: C12H17NO
  Exact mass: 191.1310
  Mol weight: 191.27

Efficacy
  Appetite suppressant (systemic), Stimulant (central)

Targets
  SLC6A2 (NAT1)

Pathways of the targets
  Synaptic vesicle cycle (hsa04721)

Class
  Neuropsychiatric agent
  DG03085  Selective norepinephrine reuptake inhibitor (NRI)
  Gastrointestinal agent
  DG01705  Anoretic
  DG01704  Phenethylamine anorexic

Classification
  Drug groups > Neuropsychiatric agent > DG03085  Selective norepinephrine reuptake inhibitor (NRI) > DG01537  Phendimetrazine
  Drug groups > Gastrointestinal agent > DG01705  Anoretic > DG01704  Phenethylamine anorexic > DG01537  Phendimetrazine
  Target-based classification of drugs > Transporters > Solute carrier family > SLC6 > SLC6A2 (NAT1)
  Narcotics and psychotropics in Japan [br08308.html] > Psychotropics by Cabinet order Article 3 (78 substances)

Comment
  Active form of prodrug: Phenmetrazine
  Morpholine derivative
  Same as: C07904
  Chemical structure group: DG01537
  Product (DG01537): D02080<US>

Cross-references
  CAS: 634-03-7
  PubChem: 96025034
  LigandBox: D08347
  NIKKAJI: J6.905A
